Nucleotide Salvage Pathway in Klebsiella pneumoniae subsp. pneumoniae MGH 78578
Subsystem of iYL1228, a genome-scale metabolic model of Klebsiella pneumoniae subsp. pneumoniae MGH 78578. It holds 121 reactions and 60 genes.

1. 2',3'-cyclic-nucleotide phosphodiesterase (UMP) (periplasm), EC 3.1.4.16
   2',3'-Cyclic UMP + H2O => 3 UMP C9H11N2O9P + H+  (periplasm)
   Genes: cpdB [KPN_04607]

2. 3'-nucleotidase (UMP) (periplasm), EC 3.1.3.6
   3 UMP C9H11N2O9P + H2O => Phosphate + Uridine  (periplasm)
   Genes: cpdB [KPN_04607]

3. 2',3'-cyclic-nucleotide phosphodiesterase (CMP) (periplasm), EC 3.1.4.16
   2',3'-Cyclic CMP + H2O => 3 CMP C9H12N3O8P + H+  (periplasm)
   Genes: cpdB [KPN_04607]

4. 3'-nucleotidase (CMP) (periplasm), EC 3.1.3.6
   3 CMP C9H12N3O8P + H2O => Cytidine + Phosphate  (periplasm)
   Genes: cpdB [KPN_04607]

5. 2',3'-cyclic-nucleotide phosphodiesterase (AMP) (periplasm), EC 3.1.4.16
   2',3'-Cyclic AMP + H2O => 3 AMP C10H12N5O7P + H+  (periplasm)
   Genes: cpdB [KPN_04607]

6. 3'-nucleotidase (AMP) (periplasm), EC 3.1.3.6
   3 AMP C10H12N5O7P + H2O => Adenosine + Phosphate  (periplasm)
   Genes: cpdB [KPN_04607]

7. 2',3'-cyclic-nucleotide phosphodiesterase (GMP) (periplasm), EC 3.1.4.16
   2',3'-Cyclic GMP + H2O => Guanosine 3 phosphate C10H12N5O8P + H+  (periplasm)
   Genes: cpdB [KPN_04607]

8. 3'-nucleotidase (GMP) (periplasm), EC 3.1.3.6
   Guanosine 3 phosphate C10H12N5O8P + H2O => Guanosine + Phosphate  (periplasm)
   Genes: cpdB [KPN_04607]

9. ADPribose diphosphatase, EC 3.6.1.13
   ADPribose C15H21N5O14P2 + H2O => AMP C10H12N5O7P + 2 H+ + Alpha-D-Ribose 5-phosphate  (cytosol)
   Genes: yrfE [KPN_03768]

10. Adenylate cyclase, EC 4.6.1.1
   ATP C10H12N5O13P3 => CAMP C10H11N5O6P + Diphosphate  (cytosol)
   Genes: cyaA [KPN_04305]

11. 3',5'-cyclic-nucleotide phosphodiesterase, EC 3.1.4.53, 3.1.4.17
   CAMP C10H11N5O6P + H2O => AMP C10H12N5O7P + H+  (cytosol)
   Genes: KPN_02455

12. Adenylate kinase, EC 2.7.4.3
   AMP C10H12N5O7P + ATP C10H12N5O13P3 <=> 2 ADP C10H12N5O10P2  (cytosol)
   Genes: adk [KPN_00456]

13. Adentylate kinase (GTP), EC 2.7.4.10, 2.7.4.4
   AMP C10H12N5O7P + GTP C10H12N5O14P3 <=> ADP C10H12N5O10P2 + GDP C10H12N5O11P2  (cytosol)
   Genes: adk [KPN_00456]

14. Adentylate kinase (ITP)
   AMP C10H12N5O7P + ITP C10H11N4O14P3 <=> ADP C10H12N5O10P2 + IDP C10H11N4O11P2  (cytosol)
   Genes: adk [KPN_00456]

15. AMP nucleosidase, EC 3.2.2.4
   AMP C10H12N5O7P + H2O => Adenine + Alpha-D-Ribose 5-phosphate  (cytosol)
   Genes: amn [KPN_02445]

16. Adenine phosphoribosyltransferase, EC 2.4.2.8, 2.4.2.7
   Adenine + 5-Phospho-alpha-D-ribose 1-diphosphate => AMP C10H12N5O7P + Diphosphate  (cytosol)
   Genes: apt [KPN_00451]

17. Purine-nucleoside phosphorylase (Adenosine), EC 2.4.2.1
   Adenosine + Phosphate <=> Adenine + Alpha-D-Ribose 1-phosphate  (cytosol)
   Genes: deoD [KPN_04840]

18. Purine-nucleoside phosphorylase (Deoxyadenosine), EC 2.4.2.1
   Deoxyadenosine + Phosphate <=> 2-Deoxy-D-ribose 1-phosphate + Adenine  (cytosol)
   Genes: deoD [KPN_04840]

19. Deoxyuridine phosphorylase, EC 2.4.2.3, 2.4.2.1, 2.4.2.4, 2.4.2.2
   Deoxyuridine + Phosphate <=> 2-Deoxy-D-ribose 1-phosphate + Uracil  (cytosol)
   Genes: deoD [KPN_04840] or deoA [KPN_04838]

20. Purine-nucleoside phosphorylase (Deoxyguanosine), EC 2.4.2.1, 2.4.2.4
   Deoxyguanosine + Phosphate <=> 2-Deoxy-D-ribose 1-phosphate + Guanine  (cytosol)
   Genes: deoD [KPN_04840]

21. Purine-nucleoside phosphorylase (Deoxyinosine), EC 2.4.2.1, 2.4.2.4
   Deoxyinosine + Phosphate <=> 2-Deoxy-D-ribose 1-phosphate + Hypoxanthine  (cytosol)
   Genes: deoD [KPN_04840]

22. Thymidine phosphorylase, EC 2.4.2.4, 2.4.2.2
   Phosphate + Thymidine C10H14N2O5 <=> 2-Deoxy-D-ribose 1-phosphate + Thymine C5H6N2O2  (cytosol)
   Genes: deoA [KPN_04838]

23. Hypoxanthine phosphoribosyltransferase (Hypoxanthine), EC 2.4.2.8
   Hypoxanthine + 5-Phospho-alpha-D-ribose 1-diphosphate => IMP C10H11N4O8P + Diphosphate  (cytosol)
   Genes: gpt [KPN_00250] or hpt [KPN_00133]

24. 5'-nucleotidase (IMP), EC 3.1.3.5, 3.1.3.99
   H2O + IMP C10H11N4O8P => Inosine + Phosphate  (cytosol)
   Genes: surE [KPN_03106]

25. Inosine hydrolase, EC 3.2.2.8, 3.2.2.2, 3.2.2.1
   H2O + Inosine => Hypoxanthine + D-Ribose  (cytosol)
   Genes: rihC [KPN_00025]

26. Purine-nucleoside phosphorylase (Inosine), EC 2.4.2.15, 2.4.2.1
   Inosine + Phosphate <=> Hypoxanthine + Alpha-D-Ribose 1-phosphate  (cytosol)
   Genes: deoD [KPN_04840]

27. Purine-nucleoside phosphorylase (Guanosine), EC 2.4.2.15, 2.4.2.1
   Guanosine + Phosphate <=> Guanine + Alpha-D-Ribose 1-phosphate  (cytosol)
   Genes: deoD [KPN_04840]

28. Guanine deaminase, EC 3.5.4.3
   Guanine + H2O + H+ => Ammonium + Xanthine  (cytosol)
   Genes: KPN_01791

29. Xanthine phosphoribosyltransferase, EC 2.4.2.8, 2.4.2.22
   5-Phospho-alpha-D-ribose 1-diphosphate + Xanthine => Diphosphate + Xanthosine 5'-phosphate  (cytosol)
   Genes: gpt [KPN_00250]

30. 5'-nucleotidase (XMP), EC 3.1.3.5
   H2O + Xanthosine 5'-phosphate => Phosphate + Xanthosine  (cytosol)
   Genes: surE [KPN_03106]

31. Xanthosine hydrolase, EC 3.2.2.1
   H2O + Xanthosine => D-Ribose + Xanthine  (cytosol)
   Genes: rihC [KPN_00025]

32. Guanine phosphoribosyltransferase, EC 2.4.2.8, 2.4.2.7, 2.4.2.22
   Guanine + 5-Phospho-alpha-D-ribose 1-diphosphate => GMP C10H12N5O8P + Diphosphate  (cytosol)
   Genes: hpt [KPN_00133] or gpt [KPN_00250]

33. Guanylate kinase (GMP:ATP), EC 2.7.4.8
   ATP C10H12N5O13P3 + GMP C10H12N5O8P <=> ADP C10H12N5O10P2 + GDP C10H12N5O11P2  (cytosol)
   Genes: gmk [KPN_03996]

34. 5'-nucleotidase (GMP), EC 3.1.3.5
   GMP C10H12N5O8P + H2O => Guanosine + Phosphate  (cytosol)
   Genes: surE [KPN_03106]

35. Guanosine kinase, EC 2.7.1.73
   ATP C10H12N5O13P3 + Guanosine => ADP C10H12N5O10P2 + GMP C10H12N5O8P + H+  (cytosol)
   Genes: gsk [KPN_00458]

36. Pyrimidine-nucleoside phosphorylase (uracil), EC 2.4.2.3, 2.4.2.2
   Phosphate + Uridine <=> Alpha-D-Ribose 1-phosphate + Uracil  (cytosol)
   Genes: udp [KPN_04327]

37. Uracil phosphoribosyltransferase, EC 2.4.2.9
   5-Phospho-alpha-D-ribose 1-diphosphate + Uracil => Diphosphate + UMP C9H11N2O9P  (cytosol)
   Genes: upp [KPN_02821]

38. 5'-nucleotidase (UMP), EC 3.1.3.5
   H2O + UMP C9H11N2O9P => Phosphate + Uridine  (cytosol)
   Genes: yjjG [KPN_04830] or surE [KPN_03106]

39. Uridine kinase (GTP:Uridine), EC 2.7.1.48
   GTP C10H12N5O14P3 + Uridine => GDP C10H12N5O11P2 + H+ + UMP C9H11N2O9P  (cytosol)
   Genes: udk [KPN_02519]

40. UMP kinase, EC 2.7.4.4, 2.7.4.22, 2.7.4.14
   ATP C10H12N5O13P3 + UMP C9H11N2O9P <=> ADP C10H12N5O10P2 + UDP C9H11N2O12P2  (cytosol)
   Genes: cmk [KPN_00937] or pyrH [KPN_00184]

41. Nucleoside-diphosphate kinase (ATP:UDP), EC 2.7.4.6
   ATP C10H12N5O13P3 + UDP C9H11N2O12P2 <=> ADP C10H12N5O10P2 + UTP C9H11N2O15P3  (cytosol)
   Genes: adk [KPN_00456] or ndk [KPN_02848]

42. Nucleoside triphosphate pyrophosphorylase (utp), EC 3.6.1.8, 3.6.1.9
   H2O + UTP C9H11N2O15P3 => H+ + Diphosphate + UMP C9H11N2O9P  (cytosol)
   Genes: mazG [KPN_03125]

43. Ribonucleoside-triphosphate reductase (UTP) (flavodoxin)
   Flavodoxin (reduced) - obsolete + UTP C9H11N2O15P3 => DUTP C9H11N2O14P3 + Flavodoxin (oxidized) - obsolete + H2O  (cytosol)
   Genes: (fldA [KPN_00707] and nrdD [KPN_04646] and fpr [KPN_04002] and nrdG [KPN_04645]) or (nrdD [KPN_04646] and fldB [KPN_03323]) or (nrdD [KPN_04646] and fldA [KPN_00707]) or (fldB [KPN_03323] and nrdD [KPN_04646] and fpr [KPN_04002] and nrdG [KPN_04645])

44. DUTP diphosphatase, EC 3.6.1.-, 3.6.1.23, 3.6.1.9
   DUTP C9H11N2O14P3 + H2O => DUMP C9H11N2O8P + H+ + Diphosphate  (cytosol)
   Genes: yfaO [KPN_02657] or dut [KPN_03980]

45. 5'-nucleotidase (dUMP), EC 3.1.3.5, 3.1.3.89
   DUMP C9H11N2O8P + H2O => Deoxyuridine + Phosphate  (cytosol)
   Genes: yfbR [KPN_02681] or surE [KPN_03106] or yjjG [KPN_04830]

46. Deoxyuridine kinase (ATP:Deoxyuridine), EC 2.7.1.145, 2.7.1.21
   ATP C10H12N5O13P3 + Deoxyuridine => ADP C10H12N5O10P2 + DUMP C9H11N2O8P + H+  (cytosol)
   Genes: tdk [KPN_02200]

47. Thymidylate synthase, EC 2.1.1.45
   DUMP C9H11N2O8P + 5,10-Methylenetetrahydrofolate => 7,8-Dihydrofolate + DTMP C10H13N2O8P  (cytosol)
   Genes: thyA [KPN_03236]

48. DTMP kinase, EC 2.7.4.13, 2.7.4.12, 2.7.4.9
   ATP C10H12N5O13P3 + DTMP C10H13N2O8P <=> ADP C10H12N5O10P2 + DTDP C10H13N2O11P2  (cytosol)
   Genes: tmk [KPN_01096]

49. Nucleoside-diphosphate kinase (ATP:dTDP), EC 2.7.4.6
   ATP C10H12N5O13P3 + DTDP C10H13N2O11P2 <=> ADP C10H12N5O10P2 + DTTP C10H13N2O14P3  (cytosol)
   Genes: adk [KPN_00456] or ndk [KPN_02848]

50. Nucleoside triphosphate pyrophosphorylase (dttp), EC 3.6.1.19, 3.6.1.9
   DTTP C10H13N2O14P3 + H2O => DTMP C10H13N2O8P + H+ + Diphosphate  (cytosol)
   Genes: yfaO [KPN_02657] or mazG [KPN_03125]

51. 5'-nucleotidase (dTMP), EC 3.1.3.35, 3.1.3.89, 3.1.3.5
   DTMP C10H13N2O8P + H2O => Phosphate + Thymidine C10H14N2O5  (cytosol)
   Genes: surE [KPN_03106] or yfbR [KPN_02681] or yjjG [KPN_04830]

52. Thymidine kinase (ATP:thymidine), EC 2.7.1.145, 2.7.1.21
   ATP C10H12N5O13P3 + Thymidine C10H14N2O5 => ADP C10H12N5O10P2 + DTMP C10H13N2O8P + H+  (cytosol)
   Genes: tdk [KPN_02200]

53. Uridylate kinase (dUMP), EC 2.7.4.13, 2.7.4.4, 2.7.4.9
   ATP C10H12N5O13P3 + DUMP C9H11N2O8P <=> ADP C10H12N5O10P2 + DUDP C9H11N2O11P2  (cytosol)
   Genes: pyrH [KPN_00184]

54. Nucleoside-diphosphate kinase (ATP:dUDP), EC 2.7.4.6
   ATP C10H12N5O13P3 + DUDP C9H11N2O11P2 <=> ADP C10H12N5O10P2 + DUTP C9H11N2O14P3  (cytosol)
   Genes: adk [KPN_00456] or ndk [KPN_02848]

55. Ribonucleoside-diphosphate reductase (UDP), EC 1.17.4.1
   Reduced thioredoxin + UDP C9H11N2O12P2 => DUDP C9H11N2O11P2 + H2O + Oxidized thioredoxin  (cytosol)
   Genes: (nrdA [KPN_02642] and trxA [KPN_04282] and nrdB [KPN_02643]) or (nrdA [KPN_02642] and nrdB [KPN_02643] and trxC [KPN_02905])

56. Ribonucleoside-diphosphate reductase (UDP) (glutaredoxin)
   Glutaredoxin (reduced) + UDP C9H11N2O12P2 => DUDP C9H11N2O11P2 + Glutaredoxin (oxidized) + H2O  (cytosol)
   Genes: (nrdF [KPN_03007] and nrdE [KPN_03006] and grxC [KPN_03954]) or (nrdE [KPN_03006] and nrdF [KPN_03007] and grxA [KPN_00880]) or (nrdE [KPN_03006] and nrdF [KPN_03007] and ydhD [KPN_01992])

57. Insosine kinase, EC 2.7.1.73
   ATP C10H12N5O13P3 + Inosine => ADP C10H12N5O10P2 + H+ + IMP C10H11N4O8P  (cytosol)
   Genes: gsk [KPN_00458]

58. Cytosine deaminase, EC 3.5.4.1
   Cytosine + H2O + H+ => Ammonium + Uracil  (cytosol)
   Genes: codA [KPN_03751] or KPN_00632

59. Ap4A hydrolase, EC 3.6.1.41
   P1,P4-Bis(5'-adenosyl) tetraphosphate + H2O => 2 ADP C10H12N5O10P2 + 2 H+  (cytosol)
   Genes: apaH [KPN_00046]

60. Ap5A hydrolase, EC 3.6.1.61
   P1,P5-Bis(5'-adenosyl) pentaphosphate + H2O => ADP C10H12N5O10P2 + ATP C10H12N5O13P3 + 2 H+  (cytosol)
   Genes: apaH [KPN_00046]

61. Gp4G hydrolase
   P1,P4-Bis(5'-guanosyl) tetraphosphate + H2O => 2 GDP C10H12N5O11P2 + 2 H+  (cytosol)
   Genes: apaH [KPN_00046]

62. Nucleoside-diphosphate kinase (ATP:GDP), EC 2.7.4.6
   ATP C10H12N5O13P3 + GDP C10H12N5O11P2 <=> ADP C10H12N5O10P2 + GTP C10H12N5O14P3  (cytosol)
   Genes: ndk [KPN_02848] or adk [KPN_00456]

63. Nicotinate-nucleotide adenylyltransferase, EC 2.7.7.18, 2.7.7.1
   ATP C10H12N5O13P3 + H+ + Nicotinate D-ribonucleotide <=> Deamino-NAD+ + Diphosphate  (cytosol)
   Genes: nadD [KPN_00671]

64. Nucleoside triphosphate tripolyhydrolase
   GTP C10H12N5O14P3 + H2O => Guanosine + Inorganic triphosphate  (cytosol)
   Genes: dgt [KPN_00175]

65. 5'-nucleotidase (XMP), EC 3.1.3.5
   H2O + Xanthosine 5'-phosphate => Phosphate + Xanthosine  (periplasm)
   Genes: aphA [KPN_04442] or ushA [KPN_00461]

66. 5'-nucleotidase (IMP), EC 3.1.3.5, 3.1.3.99
   H2O + IMP C10H11N4O8P => Inosine + Phosphate  (periplasm)
   Genes: aphA [KPN_04442] or ushA [KPN_00461]

67. 5'-nucleotidase (dIMP) (periplasm)
   DIMP C10H12N4O7P + H2O => Deoxyinosine + Phosphate  (periplasm)
   Genes: aphA [KPN_04442] or ushA [KPN_00461]

68. 5'-nucleotidase (dUMP), EC 3.1.3.5, 3.1.3.89
   DUMP C9H11N2O8P + H2O => Deoxyuridine + Phosphate  (periplasm)
   Genes: aphA [KPN_04442] or ushA [KPN_00461]

69. 5'-nucleotidase (UMP), EC 3.1.3.5
   H2O + UMP C9H11N2O9P => Phosphate + Uridine  (periplasm)
   Genes: aphA [KPN_04442] or ushA [KPN_00461]

70. 5'-nucleotidase (dCMP), EC 3.1.3.5, 3.1.3.89
   DCMP C9H12N3O7P + H2O => Deoxycytidine + Phosphate  (periplasm)
   Genes: ushA [KPN_00461] or aphA [KPN_04442]

71. 5'-nucleotidase (CMP), EC 3.1.3.5, 3.1.3.91
   CMP C9H12N3O8P + H2O => Cytidine + Phosphate  (periplasm)
   Genes: ushA [KPN_00461] or aphA [KPN_04442]

72. 5'-nucleotidase (dTMP), EC 3.1.3.35, 3.1.3.89, 3.1.3.5
   DTMP C10H13N2O8P + H2O => Phosphate + Thymidine C10H14N2O5  (periplasm)
   Genes: ushA [KPN_00461] or aphA [KPN_04442]

73. 5'-nucleotidase (dAMP), EC 3.1.3.5, 3.1.3.89
   DAMP C10H12N5O6P + H2O => Deoxyadenosine + Phosphate  (periplasm)
   Genes: ushA [KPN_00461] or aphA [KPN_04442]

74. 5'-nucleotidase (AMP), EC 3.1.3.5
   AMP C10H12N5O7P + H2O => Adenosine + Phosphate  (cytosol)
   Genes: surE [KPN_03106]

75. Adenosine kinase, EC 2.7.1.74, 2.7.1.20
   Adenosine + ATP C10H12N5O13P3 => ADP C10H12N5O10P2 + AMP C10H12N5O7P + H+  (cytosol)
   Genes: adk [KPN_00456]

76. Adenosine deaminase, EC 3.5.4.4
   Adenosine + H2O + H+ => Inosine + Ammonium  (cytosol)
   Genes: add [KPN_01958]

77. 5'-nucleotidase (AMP), EC 3.1.3.5
   AMP C10H12N5O7P + H2O => Adenosine + Phosphate  (periplasm)
   Genes: ushA [KPN_00461] or aphA [KPN_04442]

78. 5'-nucleotidase (dGMP), EC 3.1.3.5, 3.1.3.89
   DGMP C10H12N5O7P + H2O => Deoxyguanosine + Phosphate  (periplasm)
   Genes: aphA [KPN_04442] or ushA [KPN_00461]

79. 5'-nucleotidase (GMP), EC 3.1.3.5
   GMP C10H12N5O8P + H2O => Guanosine + Phosphate  (periplasm)
   Genes: ushA [KPN_00461] or aphA [KPN_04442]

80. Nucleoside-triphosphatase (ITP), EC 3.6.1.5
   H2O + ITP C10H11N4O14P3 => H+ + IDP C10H11N4O11P2 + Phosphate  (cytosol)
   Genes: yjjX [KPN_04849] or yjeQ [KPN_04558]

81. Nucleoside-triphosphatase (dITP)
   DITP(4-) + H2O => DIDP; 2'-deoxyinosine-5'-diphosphate(3-) + H+ + Phosphate  (cytosol)
   Genes: yjjX [KPN_04849]

82. Nucleoside-triphosphatase (XTP), EC 3.6.1
   H2O + XTP => H+ + Phosphate + XDP  (cytosol)
   Genes: yjjX [KPN_04849]

83. Nucleoside-triphosphatase (GTP), EC 3.6.1.5, 3.6.5.5, 3.6.1.15, 3.6.5.3, 3.6.5.1, 3.6.5.2, 3.6.5.6, 3.6.5.4
   GTP C10H12N5O14P3 + H2O => GDP C10H12N5O11P2 + H+ + Phosphate  (cytosol)
   Genes: yjeQ [KPN_04558]

84. Nucleoside triphosphate pyrophosphorylase (ditp), EC 3.6.1.66, 3.6.1.-
   DITP(4-) + H2O => DIMP C10H12N4O7P + H+ + Diphosphate  (cytosol)
   Genes: yggV [KPN_03388]

85. 5'-nucleotidase (dIMP)
   DIMP C10H12N4O7P + H2O => Deoxyinosine + Phosphate  (cytosol)
   Genes: yfbR [KPN_02681] or surE [KPN_03106]

86. Nucleoside triphosphate pyrophosphorylase (xtp), EC 3.6.1.66, 3.6.1.-
   H2O + XTP => H+ + Diphosphate + Xanthosine 5'-phosphate  (cytosol)
   Genes: yggV [KPN_03388]

87. Nucleoside triphosphate pyrophosphorylase (gtp), EC 3.6.1.8, 3.6.1.-, 3.6.1.9
   GTP C10H12N5O14P3 + H2O => GMP C10H12N5O8P + H+ + Diphosphate  (cytosol)
   Genes: mazG [KPN_03125] or mutT [KPN_00103]

88. Nucleoside triphosphate pyrophosphorylase (atp), EC 3.6.1.8, 3.6.1.9
   ATP C10H12N5O13P3 + H2O => AMP C10H12N5O7P + H+ + Diphosphate  (cytosol)
   Genes: mazG [KPN_03125]

89. Nucleoside triphosphate pyrophosphorylase (itp), EC 3.6.1.8, 3.6.1.-, 3.6.1.9
   H2O + ITP C10H11N4O14P3 => H+ + IMP C10H11N4O8P + Diphosphate  (cytosol)
   Genes: yggV [KPN_03388]

90. Ribonucleoside-diphosphate reductase (ADP), EC 1.17.4.1
   ADP C10H12N5O10P2 + Reduced thioredoxin => DADP C10H12N5O9P2 + H2O + Oxidized thioredoxin  (cytosol)
   Genes: (nrdA [KPN_02642] and trxA [KPN_04282] and nrdB [KPN_02643]) or (nrdA [KPN_02642] and nrdB [KPN_02643] and trxC [KPN_02905])

91. Deoxyadenylate kinase, EC 2.7.4.11, 2.7.4.13, 2.7.4.3
   ATP C10H12N5O13P3 + DAMP C10H12N5O6P <=> ADP C10H12N5O10P2 + DADP C10H12N5O9P2  (cytosol)
   Genes: adk [KPN_00456]

92. Nucleoside-diphosphate kinase (ATP:dADP), EC 2.7.4.6
   ATP C10H12N5O13P3 + DADP C10H12N5O9P2 <=> ADP C10H12N5O10P2 + DATP C10H12N5O12P3  (cytosol)
   Genes: ndk [KPN_02848] or adk [KPN_00456]

93. Nucleoside triphosphate pyrophosphorylase (datp), EC 3.6.1.19, 3.6.1.9
   DATP C10H12N5O12P3 + H2O => DAMP C10H12N5O6P + H+ + Diphosphate  (cytosol)
   Genes: ntpA [KPN_02379] or mazG [KPN_03125]

94. 5'-nucleotidase (dAMP), EC 3.1.3.5, 3.1.3.89
   DAMP C10H12N5O6P + H2O => Deoxyadenosine + Phosphate  (cytosol)
   Genes: surE [KPN_03106] or yfbR [KPN_02681]

95. Deoxyadenosine deaminase, EC 3.5.4.4
   Deoxyadenosine + H2O + H+ => Deoxyinosine + Ammonium  (cytosol)
   Genes: add [KPN_01958]

96. Ribonucleoside-diphosphate reductase (ADP) (glutaredoxin)
   ADP C10H12N5O10P2 + Glutaredoxin (reduced) => DADP C10H12N5O9P2 + Glutaredoxin (oxidized) + H2O  (cytosol)
   Genes: (nrdF [KPN_03007] and nrdE [KPN_03006] and grxA [KPN_00880]) or (nrdE [KPN_03006] and nrdF [KPN_03007] and ydhD [KPN_01992]) or (nrdE [KPN_03006] and nrdF [KPN_03007] and grxC [KPN_03954])

97. Ribonucleoside-diphosphate reductase (GDP), EC 1.17.4.1
   GDP C10H12N5O11P2 + Reduced thioredoxin => DGDP C10H12N5O10P2 + H2O + Oxidized thioredoxin  (cytosol)
   Genes: (nrdA [KPN_02642] and nrdB [KPN_02643] and trxC [KPN_02905]) or (nrdA [KPN_02642] and trxA [KPN_04282] and nrdB [KPN_02643])

98. Deoxyguanylate kinase (dGMP:ATP), EC 2.7.4.13, 2.7.4.12, 2.7.4.8
   ATP C10H12N5O13P3 + DGMP C10H12N5O7P <=> ADP C10H12N5O10P2 + DGDP C10H12N5O10P2  (cytosol)
   Genes: gmk [KPN_03996]

99. Nucleoside-diphosphate kinase (ATP:dGDP), EC 2.7.4.6
   ATP C10H12N5O13P3 + DGDP C10H12N5O10P2 <=> ADP C10H12N5O10P2 + DGTP C10H12N5O13P3  (cytosol)
   Genes: adk [KPN_00456] or ndk [KPN_02848]

100. Nucleoside triphosphate tripolyhydrolase, EC 3.1.5.1
   DGTP C10H12N5O13P3 + H2O => Deoxyguanosine + Inorganic triphosphate  (cytosol)
   Genes: dgt [KPN_00175]

101. Nucleoside triphosphate pyrophosphorylase (dgtp), EC 3.6.1.-, 3.6.1.19, 3.6.1.9
   DGTP C10H12N5O13P3 + H2O => DGMP C10H12N5O7P + H+ + Diphosphate  (cytosol)
   Genes: mazG [KPN_03125] or mutT [KPN_00103]

102. 5'-nucleotidase (dGMP), EC 3.1.3.5, 3.1.3.89
   DGMP C10H12N5O7P + H2O => Deoxyguanosine + Phosphate  (cytosol)
   Genes: surE [KPN_03106] or yfbR [KPN_02681]

103. Ribonucleoside-diphosphate reductase (GDP) (glutaredoxin)
   GDP C10H12N5O11P2 + Glutaredoxin (reduced) => DGDP C10H12N5O10P2 + Glutaredoxin (oxidized) + H2O  (cytosol)
   Genes: (nrdE [KPN_03006] and nrdF [KPN_03007] and grxA [KPN_00880]) or (nrdF [KPN_03007] and nrdE [KPN_03006] and ydhD [KPN_01992]) or (nrdE [KPN_03006] and nrdF [KPN_03007] and grxC [KPN_03954])

104. Ribonucleoside-triphosphate reductase (ATP) (flavodoxin)
   ATP C10H12N5O13P3 + Flavodoxin (reduced) - obsolete => DATP C10H12N5O12P3 + Flavodoxin (oxidized) - obsolete + H2O  (cytosol)
   Genes: (fldA [KPN_00707] and nrdD [KPN_04646] and fpr [KPN_04002] and nrdG [KPN_04645]) or (fldB [KPN_03323] and nrdD [KPN_04646] and fpr [KPN_04002] and nrdG [KPN_04645]) or (nrdD [KPN_04646] and fldB [KPN_03323]) or (nrdD [KPN_04646] and fldA [KPN_00707])

105. Ribonucleoside-triphosphate reductase (GTP) (flavodoxin)
   Flavodoxin (reduced) - obsolete + GTP C10H12N5O14P3 => DGTP C10H12N5O13P3 + Flavodoxin (oxidized) - obsolete + H2O  (cytosol)
   Genes: (fldA [KPN_00707] and nrdD [KPN_04646] and fpr [KPN_04002] and nrdG [KPN_04645]) or (nrdD [KPN_04646] and fldB [KPN_03323]) or (nrdD [KPN_04646] and fldA [KPN_00707]) or (fldB [KPN_03323] and nrdD [KPN_04646] and fpr [KPN_04002] and nrdG [KPN_04645])

106. Cytidine deaminase, EC 3.5.4.5
   Cytidine + H2O + H+ => Ammonium + Uridine  (cytosol)
   Genes: cdd [KPN_02584]

107. Cytidine kinase (GTP), EC 2.7.1.48, 2.7.1.213
   Cytidine + GTP C10H12N5O14P3 => CMP C9H12N3O8P + GDP C10H12N5O11P2 + H+  (cytosol)
   Genes: udk [KPN_02519]

108. Cytidylate kinase (CMP), EC 2.7.4.25, 2.7.4.14
   ATP C10H12N5O13P3 + CMP C9H12N3O8P <=> ADP C10H12N5O10P2 + CDP C9H12N3O11P2  (cytosol)
   Genes: cmk [KPN_00937]

109. Nucleoside-diphosphate kinase (ATP:CDP), EC 2.7.4.6
   ATP C10H12N5O13P3 + CDP C9H12N3O11P2 <=> ADP C10H12N5O10P2 + CTP C9H12N3O14P3  (cytosol)
   Genes: ndk [KPN_02848] or adk [KPN_00456]

110. Nucleoside-triphosphatase (CTP), EC 3.6.1.5, 3.6.1.15
   CTP C9H12N3O14P3 + H2O => CDP C9H12N3O11P2 + H+ + Phosphate  (cytosol)
   Genes: yjeQ [KPN_04558]

111. Ribonucleoside-diphosphate reductase (CDP), EC 1.17.4.1
   CDP C9H12N3O11P2 + Reduced thioredoxin => DCDP C9H12N3O10P2 + H2O + Oxidized thioredoxin  (cytosol)
   Genes: (nrdA [KPN_02642] and nrdB [KPN_02643] and trxC [KPN_02905]) or (nrdA [KPN_02642] and trxA [KPN_04282] and nrdB [KPN_02643])

112. Cytidylate kinase (dCMP), EC 2.7.4.13, 2.7.4.14, 2.7.4.25
   ATP C10H12N5O13P3 + DCMP C9H12N3O7P <=> ADP C10H12N5O10P2 + DCDP C9H12N3O10P2  (cytosol)
   Genes: cmk [KPN_00937]

113. Nucleoside-diphosphate kinase (ATP:dCDP), EC 2.7.4.6
   ATP C10H12N5O13P3 + DCDP C9H12N3O10P2 <=> ADP C10H12N5O10P2 + DCTP C9H12N3O13P3  (cytosol)
   Genes: ndk [KPN_02848] or adk [KPN_00456]

114. DCTP deaminase, EC 3.5.4.13
   DCTP C9H12N3O13P3 + H2O + H+ => DUTP C9H11N2O14P3 + Ammonium  (cytosol)
   Genes: dcd [KPN_02518]

115. Nucleoside triphosphate pyrophosphorylase (dctp), EC 3.6.1.9, 3.6.1.12, 3.6.1.65
   DCTP C9H12N3O13P3 + H2O => DCMP C9H12N3O7P + H+ + Diphosphate  (cytosol)
   Genes: mazG [KPN_03125] or nudG [KPN_01211] or yfaO [KPN_02657]

116. 5'-nucleotidase (dCMP), EC 3.1.3.5, 3.1.3.89
   DCMP C9H12N3O7P + H2O => Deoxycytidine + Phosphate  (cytosol)
   Genes: surE [KPN_03106] or yfbR [KPN_02681]

117. Deoxycytidine deaminase, EC 3.5.4.5
   Deoxycytidine + H2O + H+ => Deoxyuridine + Ammonium  (cytosol)
   Genes: cdd [KPN_02584]

118. Ribonucleoside-diphosphate reductase (CDP) (glutaredoxin)
   CDP C9H12N3O11P2 + Glutaredoxin (reduced) => DCDP C9H12N3O10P2 + Glutaredoxin (oxidized) + H2O  (cytosol)
   Genes: (nrdE [KPN_03006] and nrdF [KPN_03007] and grxC [KPN_03954]) or (nrdE [KPN_03006] and nrdF [KPN_03007] and grxA [KPN_00880]) or (nrdE [KPN_03006] and ydhD [KPN_01992] and nrdF [KPN_03007])

119. Nucleoside triphosphate pyrophosphorylase (ctp), EC 3.6.1.8, 3.6.1.9, 3.6.1.65
   CTP C9H12N3O14P3 + H2O => CMP C9H12N3O8P + H+ + Diphosphate  (cytosol)
   Genes: mazG [KPN_03125] or nudG [KPN_01211]

120. 5'-nucleotidase (CMP), EC 3.1.3.5, 3.1.3.91
   CMP C9H12N3O8P + H2O => Cytidine + Phosphate  (cytosol)
   Genes: surE [KPN_03106]

121. Ribonucleoside-triphosphate reductase (CTP) (flavodoxin)
   CTP C9H12N3O14P3 + Flavodoxin (reduced) - obsolete => DCTP C9H12N3O13P3 + Flavodoxin (oxidized) - obsolete + H2O  (cytosol)
   Genes: (nrdD [KPN_04646] and fldB [KPN_03323]) or (fldA [KPN_00707] and nrdD [KPN_04646] and fpr [KPN_04002] and nrdG [KPN_04645]) or (fldB [KPN_03323] and nrdD [KPN_04646] and fpr [KPN_04002] and nrdG [KPN_04645]) or (nrdD [KPN_04646] and fldA [KPN_00707])